Itsn2: innate immunity interactions
Curated in InnateDB. Organism: Mus musculus.

Eed interacts with Itsn2 (physical association). coimmunoprecipitation, stem cell, embryo, PMID 24457600; affinity chromatography technology, PMID 24457600